PKR, ISG15 as modulators of IFN induction during HCV infection
dsRNA-Dependent Protein Kinase PKR and its Role in Stress, Signaling and HCV Infection. Stéphanie Dabo, et al. Viruses. 2012 Nov;4(11):2598-2635. PMC3509664, Figure 8

PKR, ISG15 as modulators of IFN induction during HCV infection. HCV triggers associations of PKR with TRAF3 and MAVS early in infection. This involves the first DRBD of PKR but leaves PKR inactive as a kinase. The PKR/MAVS association leads to the activation of IRF3 and induction of VSIGs. Among these, ISG15 prevents the TRIM25-mediated ubiquitination of RIG-I and its association with MAVS, thus inhibiting the IFN induction pathway. Later in infection, PKR is activated as a kinase, phosphorylates eIF2α, with subsequent transient inhibition of the general translation including IFN and IFN-Stimulated Genes (ISGs) while the translation process of the HCV polyprotein proceeds unabated since it is eIF2α-independent.

Candidate Homo sapiens genes, from OCR of the figure and alias matching: EIF2A, AN, TRAF3, MAVS, TRIM25, ISG15, IRF3
